Organism: Chlamydia muridarum (strain MoPn / Nigg)

Member: Phosphate acyltransferase, gene plsX (TC_0196), UniProt Q9PLB1, EC 2.3.1.274
  a fatty acyl-[ACP] + phosphate = an acyl phosphate + holo-[ACP] [RHEA:42292]
  Location: Cytoplasm
  Evidence for the pathway: by sequence model

Pathway: phospholipid metabolism (lipid metabolism) in Chlamydia muridarum (strain MoPn / Nigg).
